Target: ELMO3
Organism: Homo sapiens
Identifier: Q96BJ8
Protein name: Engulfment and cell motility protein 3

Regulation collected from pathway and interaction resources:
Signalling regulators without a cited paper, each activates ELMO3: RHOG [KEGG-MEDICUS]
CDX2 (Homeobox protein CDX-2) induces transcription of ELMO3 [ExTRI, GEREDB, NTNU.Curated, TRRUST, DoRothEA confidence D; PMID 20127720]
SP1 (Transcription factor Sp1) induces transcription of ELMO3 [ExTRI, GEREDB, TRRUST, DoRothEA confidence D; PMID 20127720]

Intercellular roles and location: intracellular, intracellular intercellular related